Candidate Homo sapiens genes, from OCR of the figure and alias matching: PEPC, RPE, GOPC

Caption: Map of net odds () for reactions of glycolysis and the tricarboxylic acid (TCA) cycle. Values next to each reaction name indicate the net flux through the reaction, and two flux values are provided for each reaction. The first value (left) is the flux after maximum entropy optimization. The second value (right) is the flux after the same optimization but including regulation at PFK (by ATP) and PDHm (by acetyl-CoA). Reaction and metabolite abbreviations are derived from the BiGG database []; full common names are provided as and . The metabolic pathway visualizations here and in were created with Escher [].
Paper: Prediction of Metabolite Concentrations, Rate Constants and Post-Translational Regulation Using Maximum Entropy-Based Simulations with Application to Central Metabolism of Neurospora crassa. William R. Cannon, et al. Processes (Basel). ;6(6):63. PMC8020867, F1
Pathway figure: Map of net odds () for reactions of glycolysis and the tricarboxylic acid (TCA) cycle
